Baz2a (MGI:MGI:2151152)
Organism: Mus musculus
Type: Gene Ontology causal activity model

Annotated activities:
- Baz2a has DNA binding [direct assay: PMID 11532953]
- Baz2a has RNA binding [direct assay: PMID 16678107]
- Baz2a acts causally upstream of or within heterochromatin formation [direct assay: PMID 16678107]
- Baz2a acts causally upstream of or within chromatin remodeling [genetic interaction: PMID 11532953]
- Baz2a acts causally upstream of or within rDNA heterochromatin formation [mutant phenotype: PMID 20168299]
- Baz2a has protein binding; input Ttf1 [physical interaction: PMID 11532953]
Other statements:
- Baz2a (located in nucleolus) [direct assay: PMID 11532953]